A mathematical model

Compartments: default (size 1)

Species
- Cdiff: symbol species_1; initial 0. Clostridium difficile
- miR-146b: symbol species_2; initial 0.568. miRNA 146b
- p-miR-146b: symbol species_3; initial 1; fixed. Precursor of miRNA 146b
- NCOA4: symbol species_4; initial 0.439999. NCOA4, a PPARg co-activator
- pNCOA4: symbol species_5; initial 1; fixed. Precursor of NCOA4
- PPARg: symbol species_6; initial 0.00379635. Peroxisome proliferator receptor gamma
- pPPARg: symbol species_7; initial 1; fixed. Precursor of PPARg
- pIL-10: symbol species_8; initial 1; fixed. Precursor of interleukin 10
- pIL-17: symbol species_9; initial 1; fixed. Precursor of interleukin 17
- IL-10: symbol species_10; initial 2.29882e-05. Interleukin 10
- IL-17: symbol species_11; initial -1.96342e-34. Interleukin 17

Reactions
1. pmiR-146b -> miR-146b: p-miR-146b <=> miR-146b
   modifiers: Cdiff (raises the rate), p-miR-146b, miR-146b
   rate = compartment_1 * function_1(species_3, c0, c1, species_1, parameter_1, K, Vr, species_2)
   with c0 = 0.0568, c1 = 20.9518, K = 89.763, Vr = 0.1
2. pNCOA4 -> NCOA4: pNCOA4 <=> NCOA4
   modifiers: miR-146b (lowers the rate), pNCOA4, NCOA4
   rate = compartment_1 * function_2(species_5, K, n, species_2, Vr, species_4, c0, c1)
   with K = 0.384846, n = 18, Vr = 0.1, c0 = 0.00059841, c1 = 47.9736
3. pPPARg -> PPARg: pPPARg <=> PPARg
   modifiers: NCOA4 (raises the rate), pPPARg, PPARg
   rate = compartment_1 * function_1(species_7, c0, c1, species_4, parameter_1, K, Vr, species_6)
   with c0 = 0.000141678, c1 = 0.0270105, K = 4.6671, Vr = 0.1
4. pIL-10 -> IL-10: pIL-10 <=> IL-10
   modifiers: Cdiff (lowers the rate), PPARg (raises the rate), pIL-10, IL-10
   rate = compartment_1 * function_3(Vf, species_8, K, parameter_1, species_1, species_6, n1, K1, Vr, species_10)
   with Vf = 3.30707e-06, K = 1000, n1 = 0.1, K1 = 1e-06, Vr = 0.1
5. pIL-17 -> IL-17: pIL-17 <=> IL-17
   modifiers: PPARg, Cdiff (raises the rate), pIL-17, IL-17
   rate = compartment_1 * function_3(Vf, species_9, K, parameter_1, species_6, species_1, n1, K1, Vr, species_11)
   with Vf = 0.06, K = 996.619, n1 = 0.1, K1 = 7.80698e-06, Vr = 0.06

Rules and equations
- parameter_3 = species_4 / parameter_2
- parameter_4 = species_6 / parameter_2
- parameter_5 = species_10 / parameter_2
- parameter_6 = species_11 / parameter_2

Functions
- function_2(r1, K, n, I, Vr, p, c0, c1) = r1 * (c0 + c1 * K^n / (I^n + K^n)) - Vr * p
- function_3(Vf, r1, K, n, I, A1, n1, K1, Vr, p) = Vf * r1 * K^n / (I^n + K^n) * A1^n1 / (A1^n1 + K1^n1) - Vr * p
- function_1(r1, c0, c1, A, n, K, Vr, p) = r1 * (c0 + c1 * A^n / (A^n + K^n)) - Vr * p

Parameters
parameter_1 (HillCoeff) = 2; parameter_2 (Bactin) = 1

This is Viladomiu2012 - PPARgamma role in C.diff associated disease (BioModels MODEL1210260004).

Publication: PMID 23071818

"Modeling the Role of Peroxisome Proliferator-Activated Receptor γ and MicroRNA-146 in Mucosal Immune Responses to Clostridium difficile"
Monica Viladomiu1,2, Raquel Hontecillas1,2, Mireia Pedragosa1,2, Adria Carbo1,2, Stefan Hoops1,2, Pawel Michalak4,5, Katarzyna Michalak4, Richard L. Guerrant2,3, James K. Roche2,3, Cirle A. Warren2,3, Josep Bassaganya-Riera1,2*
1) Nutritional Immunology and Molecular Medicine Laboratory, Virginia Bioinformatics Institute, Virginia Tech, Blacksburg, Virginia, United States of America, 2) Center for Modeling Immunity to Enteric Pathogens, Virginia Tech, Blacksburg, Virginia, United States of America, 3) Division of Infectious Disease and International Health, Center for Global Health, University of Virginia, Charlottesville, Virginia, United States of America, 4) Medical Informatics and Systems Division, Virginia Bioinformatics Institute, Virginia Tech, Blacksburg, Virginia, United States of America, 5) Department of Biological Sciences, Virginia Tech, Blacksburg, Virginia, United States of America
This model represents the interaction between Cdiff, miRNA146b, NCOA4, PPARg, IL10 and IL17. Simulation studies show an aberrant expression of miRNA146b with increasing concentrations of Cdiff over time, which results in decreased PPARg activation due to NCOA4 inhibition. As a final result, PPARg is unable to modulate effector and regulatory responses, since results show an upregulation of IL17 expression and downregulation of IL10 production.